Candidate Homo sapiens genes, from OCR of the figure and alias matching: TLR2, RAC1, TLR6, MYD88, TIRAP, CD14, TAB2, TRAF6, CD86, PDC, TLR8, TLR7, TLR9, TLR3

Caption: Flow diagram representing the molecular interactions in the Toll-like receptor signaling pathway (from KEGG database). The Toll-like receptors (TLRs) pathway is enriched with connector proteins, labeled in red. TLRs act as primary sensors that detect a wide variety of microbial components and elicit innate immune responses. The connector proteins found in our study (TRAF6, NFκB, PI3K-AKT, ERK, IKKε, and CASP8) are mediators in the TLR signaling pathway which control the expression of an array of inflammatory cytokine genes.
Paper: Network Analysis of Neurodegenerative Disease Highlights a Role of Toll-Like Receptor Signaling. Thanh-Phuong Nguyen, et al. Biomed Res Int. 2014;2014:686505. PMC3914352, Figure 10
Pathway figure: Flow diagram representing the molecular interactions in the Toll-like receptor signaling pathway (from KEGG database)
